Galactose metabolism in Salmonella choleraesuis (strain SC-B67)

Class: Carbohydrate metabolism

Member: Galactokinase, gene galK (SCH_0772), UniProt Q57RI3, EC 2.7.1.6
  alpha-D-galactose + ATP = alpha-D-galactose 1-phosphate + ADP + H(+) [RHEA:13553]
  Location: Cytoplasm
  Evidence for the pathway: by sequence model
